Ifngr2 (MGI:MGI:107654)
GO-CAM causal activity model. Organism: Mus musculus.

Annotated activities:
- Ifngr2 acts causally upstream of or within defense response to virus [PMID 25268627]